Text mining of the figure suggests these Homo sapiens genes: CD274, TNF, IL1B, IKBKG, CHUK, IKBKB, IL1R1, TNFRSF1A, RELA, CD40, ARHGEF7, ASCC1, H3P40, PSMA1, PSMA2, PSMA3, PSMA4, PSMA5, PSMA6, PSMA7, PSMA8, PSMB1, PSMB10, PSMB2, PSMB3, PSMB4, PSMB5, PSMB6, PSMB7, PSMB8, PSMB9, PSMC1, PSMC2, PSMC3, PSMC4, PSMC5, PSMC6, PSMD1, PSMD10, PSMD11, PSMD12, PSMD13, PSMD14, PSMD2, PSMD3, PSMD4, PSMD5, PSMD6, PSMD7, PSMD8, PSMD9, PSME1, PSME2, PSME3, PSMF1, SEM1, USP5

Caption: Strategies for targeting NF-κB signaling in human diseases. Inhibitors of NF-κB are widely used in various clinical settings for the treatment of tumors, diabetes, and other conditions. These drugs inhibit the NF-κB pathway through different mechanisms. NSAIDs selectively inhibit IκB to suppress the activation of NF-κB. Dexamethasone inhibits NF-κB by directly coupling with the RelA subunit to block its functional activity. IMiD drugs such as thalidomide suppress the transcription function downstream of NF-κB to exert their effects. Monoclonal antibodies, including anti-PD-L1, anti IL-1, and anti TNF-α block the binding of ligands and respective receptors to inhibit their biological effects. Proteasome inhibitors include Bortezomib, Carfilzomib, Ixazomib, and Lactacystin act by halting protein degradation that ultimately results in apoptosis and cell death. Tacrolimus inhibits the protein phosphatase activity of calcineurin, preventing the nuclear translocation of NFAT and subsequently suppressing the activation of T cells. IκBα super-repressor inhibits the translocation of NF-κB into the nucleus. Tyrosine kinase inhibitors inhibits the intracellular phosphorylation of tyrosine kinase to block tumor cell growth. Natural compounds and derivatives such as resveratrol, quercetin, and isothiocyanates inhibits NF-κB through diverse mechanisms and exerts antitumor effects. Strategies targeting non-coding RNAs are also in development, such as anti-miR oligonucleotides, which can be used to inhibit miRNAs that promote the NF-κB signaling pathway. NF-κB-activated gene expression is a novel gene therapy to treat cancer by utilizing overactivation of NF-κB in cancer cells. IL-1 interleukin 1, IMiD immunomodulatory drugs, NFAT nuclear factor of activated T cells, NSAIDs nonsteroidal anti-inflammatory drugs, PD-L1 programmed death-ligand 1, TNF-α tumor necrosis factor α
Paper: NF-κB in biology and targeted therapy: new insights and translational implications. Qing Guo, et al. Signal Transduct Target Ther. 2024;9(NA). PMC10910037, F5
Pathway figure: Strategies for targeting NFKB signaling in human diseases
